Vancomycin biosynthesis in Amycolatopsis orientalis (Nocardia orientalis)

Class: Antibiotic biosynthesis

Member: 4-hydroxymandelate synthase, UniProt O52791, EC 1.13.11.46
  3-(4-hydroxyphenyl)pyruvate + O2 = (S)-4-hydroxymandelate + CO2 [RHEA:21376] PMID:11137816
  Cofactors: Fe cation
  Function: Required to synthesize hydroxyphenylglycine, a recurring skeletal component of nonproteinogenic macrocyclic peptide antibiotics such as vancomycin. Catalyzes the conversion of p-hydroxyphenylpyruvate to p-hydroxymandelate. The decarboxylation and hydroxylation activities of HmaS show novel and distinct regioselectivity, compared to all other known p-hydroxyphenylpyruvate dioxygenases, by hydroxylating the benzylic position of the substrate instead of the phenyl ring.
  Evidence for the pathway: experimental (PMID:9545426)
Member: Cytochrome P450 165A3, gene cyp165A3, UniProt Q8RN05, EC 1.14.-.-
  Cofactors: heme
  Function: Involved in the coupling of aromatic side chains of the heptapeptide of vancomycin.
Member: Cytochrome P450 165B3, gene cyp165B3, UniProt Q8RN04, EC 1.14.-.-
  Cofactors: heme
  Function: Involved in the coupling of aromatic side chains of the heptapeptide of vancomycin.
Member: Cytochrome P450 165C4, gene cyp165C4, UniProt Q8RN03, EC 1.14.-.-
  Cofactors: heme
  Function: Involved in the coupling of aromatic side chains of the heptapeptide of vancomycin.
Member: 3,5-dihydroxyphenylacetyl-CoA synthase, gene dpgA, UniProt G4V4T4, EC 2.3.1.246
  4 malonyl-CoA + 4 H(+) = (3,5-dihydroxyphenyl)acetyl-CoA + 4 CO2 + 3 CoA + H2O [RHEA:44744] PMID:11752437
  Evidence for the pathway: curator inference (PMID:11752437)
Member: Enoyl-CoA-hydratase, gene dpgB, UniProt G4V4T5, EC 4.2.1.17
  a (3S)-3-hydroxyacyl-CoA = a (2E)-enoyl-CoA + H2O [RHEA:16105] PMID:11752437
  a 4-saturated-(3S)-3-hydroxyacyl-CoA = a (3E)-enoyl-CoA + H2O [RHEA:20724] PMID:11752437
  Function: Involved in the biosynthesis of the nonproteinogenic amino acid monomer (S)-3,5-dihydroxyphenylglycine (Dpg) responsible of the production of vancomycin and teicoplanin antibiotics. Catalyzes the syn-addition of a water molecule across the double bond of a trans-2-enoyl-CoA thioester, resulting in the formation of a beta-hydroxyacyl-CoA thioester. Physiologically, DpgB could act as a dehydratase, facilitating the aromatization of the DPA-S-DgpA or DPA-S-CoA intermediate.
  Evidence for the pathway: curator inference (PMID:11752437)
Member: Enoyl-CoA-hydratase, gene dpgD, UniProt G4V4T7, EC 4.2.1.17
  a (3S)-3-hydroxyacyl-CoA = a (2E)-enoyl-CoA + H2O [RHEA:16105] PMID:11752437
  a 4-saturated-(3S)-3-hydroxyacyl-CoA = a (3E)-enoyl-CoA + H2O [RHEA:20724] PMID:11752437
  Evidence for the pathway: curator inference (PMID:11752437)
Member: dTDP-epi-vancosaminyltransferase, gene gtfA, UniProt P96558, EC 2.4.1.311
  dTDP-beta-L-4-epi-vancosamine + devancoaminyl-vancomycin = chloroorienticin B + dTDP + H(+) [RHEA:38591] PMID:15070728
  Evidence for the pathway: experimental (PMID:15070728, PMID:9545426)
Member: Vancomycin aglycone glucosyltransferase, gene gtfB, UniProt P96559, EC 2.4.1.310
  vancomycin aglycone + UDP-alpha-D-glucose = devancoaminyl-vancomycin + UDP [RHEA:38587] PMID:11470430
  Evidence for the pathway: experimental (PMID:9545426)
Member: Glycosyltransferase GtfC, gene gtfC, UniProt P96560, EC 2.4.1.-
  dTDP-beta-L-vancosamine + devancoaminyl-vancomycin = epivancomycin + dTDP + H(+) [RHEA:45904] PMID:11294642, PMID:15070728
  chloroorienticin B + dTDP-beta-L-vancosamine = chloroeremomycin + dTDP + H(+) [RHEA:45908] PMID:11294642, PMID:15070728
  Evidence for the pathway: experimental (PMID:9545426)
Member: Devancosaminyl-vancomycin vancosaminetransferase, gene gtfD, UniProt Q9AFC7, EC 2.4.1.322
  dTDP-beta-L-vancosamine + devancoaminyl-vancomycin = vancomycin + dTDP + H(+) [RHEA:39891] PMID:15122882
  Function: Catalyzes the attachment of L-vancosamine to a monoglucosylated heptapeptide intermediate during the final stage of glycopeptide antibiotic vancomycin biosynthesis.
  Evidence for the pathway: experimental (PMID:11294642)
Member: Glycosyltransferase GtfE, gene gtfE, UniProt Q9AFC6, EC 2.4.1.-
  Function: D-glucosyltransferase that acts on the aglycone core, transferring D-glucose to the phenolic hydroxyl of OH-Phegly(4) to form a devancoaminyl-vancomycin (DVV) intermediate in the biosynthesis of glycopeptide antibiotic vancomycin. Also able to glycosylate A47934, an antibiotic with a teicoplanin-like heptapeptide, but lacking sugar residues.
  Evidence for the pathway: experimental (PMID:11294642)
Member: 4-hydroxymandelate oxidase, gene hmo, UniProt O52792, EC 1.1.3.46
  (S)-4-hydroxymandelate + O2 = 4-hydroxyphenylglyoxylate + H2O2 [RHEA:41227] PMID:11137816, PMID:12240298
  Cofactors: FMN
  Evidence for the pathway: experimental (PMID:9545426)
Member: (S)-3,5-dihydroxyphenylglycine transaminase, gene hpgT, UniProt O52815, EC 2.6.1.103
  (S)-3,5-dihydroxyphenylglycine + 2-oxoglutarate = 2-(3,5-dihydroxyphenyl)-2-oxoacetate + L-glutamate [RHEA:38347] PMID:11137816
  Cofactors: pyridoxal 5'-phosphate
  Evidence for the pathway: experimental (PMID:9545426)
